Regulator: sorafenib
Type: chemical
Organism: Homo sapiens
Identifier: CHEBI:50924

Targets:
1. sorafenib (chemical) down-regulates BRAF by chemical inhibition. PMID 21654832
2. sorafenib (chemical) down-regulates the activity of BRAF by chemical inhibition. PMID 22037378
3. sorafenib (chemical) down-regulates the activity of FLT3 by chemical inhibition. PMID 22037378
4. sorafenib (chemical) down-regulates the activity of KDR by chemical inhibition. PMID 22037378
5. sorafenib (chemical) down-regulates RAF1 by chemical inhibition. PMID 21654832